arylamine N-acetyltransferase NAT (PA4827); also called nat

Organism: Pseudomonas aeruginosa PAO1
Location: Cytoplasmic
General function: metabolic process
Specific function: arylamine N-acetyltransferase activity, acetyltransferase activity

Reactions
Aryl-Amines + acetyl-CoA => N-acetylarylamines + coenzyme A

Gene Ontology
Function: arylamine N-acetyltransferase activity; acetyltransferase activity
Process: metabolic process